# Monoacylglycerol lipase ABHD2 (gene ABHD2, UniProt P08910, HMDBP12131); also called 2-arachidonoylglycerol hydrolase, Abhydrolase domain-containing protein 2, Acetylesterase, Lung alpha/beta hydrolase 2, Progesterone-sensitive lipase, Protein PHPS1-2

Organism: Homo sapiens
EC: 3.1.1.23, 3.1.1.6, 3.1.1.79
Specific function: Progesterone-dependent acylglycerol lipase that catalyzes hydrolysis of endocannabinoid arachidonoylglycerol (AG) from cell membrane (PubMed:26989199). Acts as a progesterone receptor: progesterone-binding activates the acylglycerol lipase activity, mediating degradation of 1-arachidonoylglycerol (1AG) and 2-arachidonoylglycerol (2AG) to glycerol and arachidonic acid (AA) (PubMed:26989199). Also displays an ester hydrolase activity against acetyl ester, butanoate ester and hexadecanoate ester (PubMed:27247428). Plays a key role in sperm capacitation in response to progesterone by mediating degradation of 2AG, an inhibitor of the sperm calcium channel CatSper, leading to calcium influx via CatSper and sperm activation (PubMed:26989199). May also play a role in smooth muscle cells migration (By similarity).
Domains: Abhydrolase_1 (PF00561)

## Associated metabolites
Diacylglycerol; 1-Arachidonoylglycerol

## Gene Ontology
Biological process: negative regulation of cell migration; cellular lipid metabolic process; medium-chain fatty acid catabolic process; response to wounding; response to progesterone stimulus; sperm capacitation; medium-chain fatty acid biosynthetic process; acrosome reaction; acylglycerol catabolic process; steroid hormone mediated signaling pathway
Cellular component: integral to membrane; acrosomal vesicle; sperm flagellum; sperm plasma membrane
Molecular function: triglyceride lipase activity; acylglycerol lipase activity; hormone binding; hormone-sensitive lipase activity; acetylesterase activity; short-chain carboxylesterase activity; steroid hormone receptor activity

## References
PMID 15489334, PMID 2843827, PMID 27247428, PMID 26989199